FAM185BP (Homo sapiens): relations recorded in Comparative Toxicogenomics Database

FAM185BP is affected by methylmercury chloride [PMID 28001369]; trichostatin A [PMID 26272509].